fenvalerate
Periplaneta americana, Comparative Toxicogenomics Database, MeSH C017690

Fenvalerate results in increased activity of protein:
- GOT1, GPT, LDH (PMID 1859437)
